Pathway figure: Proposed model in which DENV NS1 and MMP-9 coordinate to induce vascular leakage by altering endothelial cell adhesion and tight junctions
Paper: DENV NS1 and MMP-9 cooperate to induce vascular leakage by altering endothelial cell adhesion and tight junction. Pan Pan, et al. PLoS Pathog. 2021 Jul;17(7):e1008603. PMC8341711, F9
Candidate Mus musculus genes, from OCR of the figure and alias matching: Mmp9, mn, Ve

Caption: DENV non-structural protein 1 (NS1) induces MMP-9 expression through activating the nuclear factor κB (NF-κB) signaling pathway. Additionally, NS1 interacts with MMP-9 and facilitates the enzyme to alter the adhesion and tight junctions and vascular leakage in human endothelial cells and mice tissues. Moreover, NS1 recruits MMP-9 to interact with β-catenin and Zona occludens protein-1/2 to degrade the important adhesion and tight junction proteins, thereby inducing endothelial hyperpermeability and vascular leakage in human endothelial cells and mice tissues.
